Caption: (a) Microglia activation in AD. (b) A representative scheme demonstrates astrocytes’ interaction with the BBB and the neuroinflammation effect mediated by astrocyte activation on the BBB function. Reproduced with permission [52]. Copyright 2022, MDPI. (c) The role of TLR2 and TLR4 in PD. Oligomeric α‐synuclein or other DAMPs activate neuronal TLR2 and inhibit autophagy via the Akt/mTOR pathway. (d) The gut–brain axis in Parkinson's disease. Reproduced with permission [55]. Copyright 2023, MDPI. (e) The pro‐neuroinflammatory potential associated with the activation of NF‐kB and the NLRP3 inflammasome lies in their capacity to initiate and intensify inflammatory cascades within the nervous system. Reproduced with permission [46]. Copyright 2024, Frontiers Media S.A. (f) Glial cells in the center of inflammation and neurodegeneration in MS. During early MS, there is a significant compromise of the BBB, through which activated immune cells extravasate from the periphery into the CNS. Reproduced with permission [56]. Copyright 2024, MDPI
Paper: Navigating the Ethereal Tightrope: The Nanogenerator Manipulates Neurons for Immune Equilibrium. Jia Du, et al. Adv Sci (Weinh). 2026 Mar;13(14). PMC12970229, F5
Pathway figure: Microglia activation in AD
